Text mining of the figure suggests these Homo sapiens genes: TLR4, CD14, TICAM1, TIRAP, MYD88, TICAM2, IRF3, CXCL8, IL6, CCL20, CXCL2, TNF, CCL2, CXCL6

Caption: Schematic of TLR4 (toll-like receptor 4) signaling: MyD88 (myeloid differentiation primary response 88)-dependent and MyD88-independent pathways mediate TLR4 signaling. Genetic variations in key proteins or inflammatory mediators within TLR4 signaling pathways can result in increased asymptomatic bacteriuria (white stars), cystitis (striped stars), or pyelonephritis (black stars) risk. Pathway crosstalk and other involved pathway proteins are present but omitted from the figure for illustration purposes. ABU, asymptomatic bacteriuria; APN, acute pyelonephritis; CCL, chemokine C-C motif ligand; CCL20, chemokine (C-C motif) ligand 20; CXCL8, chemokine (C-X-C motif) ligand 8; CXCR, C-X-C chemokine receptor; ICAM, intercellular adhesion molecule; IFNB1, interferon β 1, fibroblast; IRF, interferon regulatory factor; IRF3, interferon regulatory factor 3; LPS, lipopolysaccharide; NF-κB, nuclear factor of kappa light polypeptide gene enhancer in B-cells 1; PRR, pattern recognition receptors; PTX3, pentraxin 3; TGFB1, transforming growth factor β 1; TICAM, toll-like receptor adaptor molecule 1; TIRAP, toll-IL 1 receptor (TIR) domain containing adaptor protein; TLR, toll-like receptor; TNF, tumor necrosis factor; UMOD, uromodulin; UPEC, uropathogenic Escherichia coli; UTIs, urinary tract infections; VEGF, vascular endothelial growth factor; VUR, vesicoureteral reflux.
Paper: The Genetics of Urinary Tract Infections and the Innate Defense of the Kidney and Urinary tract. Ines Ambite, et al. J Pediatr Genet. 2016 Mar;5(1):25-32. PMC4918704, F1
Pathway figure: TLR4 (toll-like receptor 4) signaling: MyD88 (myeloid differentiation primary response 88)-dependent and MyD88-independent pathways mediate TLR4 signaling
